N4BP2L2: innate immunity interactions
Curated in InnateDB. Organism: Homo sapiens.

Cdkn1a interacts with N4BP2L2 (physical association; Cdkn1a dna). chromatin immunoprecipitation assay, fibroblast, embryonic fibroblast cell line, PMID 19506020
Complex of 3 interactors (physical association). anti tag coimmunoprecipitation, fibroblast, embryonic fibroblast cell line, PMID 19506020
ELANE interacts with N4BP2L2 (physical association). two hybrid, PMID 19506020
GFI1 interacts with N4BP2L2 (physical association). two hybrid, PMID 19506020